A compound

Properties:
Formula: C13H18O7
Exact mass: 286.1053
Mol weight: 286.28

Reactions:
UDP-glucose + Salicyl alcohol <=> UDP + this compound (R03558, EC 2.4.1.172)
Protein N(pi)-phospho-L-histidine + this compound <=> Protein histidine + Salicin 6-phosphate (R04394, EC 2.7.1.-)

Pathways:
Glycolysis / Gluconeogenesis (map00010)
Biosynthesis of phenylpropanoids (map01061)
Phosphotransferase system (PTS) (map02060)
Taste transduction (map04742)

Classification:
Glycosides > O-glycosides > Phenolic glycosides

The compound described above: Salicin
KEGG compound C01451
Also called: Salicoside

Cross-references:
CAS: 138-52-3
PubChem: 4628
ChEBI: 17814
KNApSAcK: C00002672
PDB-CCD: SA0[PDBj]
J-GLOBAL: J5.634K
